# 3,4-dehydroadipyl-CoA semialdehyde dehydrogenase (NADP+)
EC 1.2.1.77
Class: Oxidoreductases > Acting on the aldehyde or oxo group of donors > With NAD+ or NADP+ as acceptor
Systematic name: 3,4-didehydroadipyl-CoA semialdehyde:NADP+ oxidoreductase
Also called: BoxD; 3,4-dehydroadipyl-CoA semialdehyde dehydrogenase

[Reaction]
3,4-didehydroadipyl-CoA semialdehyde + NADP+ + H2O = 3,4-didehydroadipyl-CoA + NADPH + H+

[Reactions in KEGG]
3,4-Didehydroadipyl-CoA semialdehyde + NADP+ + H2O <=> 3,4-Didehydroadipyl-CoA + NADPH + H+ (R09554)

[Substrates]
3,4-didehydroadipyl-CoA semialdehyde; NADP+; H2O

[Products]
3,4-didehydroadipyl-CoA; NADPH; H+

[Pathways]
Benzoate degradation (map00362)
Microbial metabolism in diverse environments (map01120)

[Comment]
This enzyme catalyses a step in the aerobic benzoyl-coenzyme A catabolic pathway in Azoarcus evansii and Burkholderia xenovorans.

[Orthologs]
3,4-dehydroadipyl-CoA semialdehyde dehydrogenase (boxD, K15514)

[History]
EC 1.2.1.77 created 2010

[References]
Gescher J et al. Aerobic benzoyl-coenzyme A (CoA) catabolic pathway in Azoarcus evansii: conversion of ring cleavage product by 3,4-dehydroadipyl-CoA semialdehyde dehydrogenase. J Bacteriol 188:2919-27 (2006) PMID:16585753
Bains J and Boulanger MJ. Structural and biochemical characterization of a novel aldehyde dehydrogenase encoded by the benzoate oxidation pathway in Burkholderia xenovorans LB400. J Mol Biol 379:597-608 (2008) PMID:18462753
